Naglu mouse PMID:22867887
Organism: Mus musculus
Type: Gene Ontology causal activity model

Activities:
1. activity of Naglu [genetic interaction: PMID 22867887]
   occurs in: corpus callosum [PMID 22867887]
   is causally upstream of or within nerve development [genetic interaction: PMID 22867887]
2. activity of B4galnt1 [genetic interaction: PMID 22867887]
   occurs in: corpus callosum [PMID 22867887]
   is causally upstream of or within nerve development [genetic interaction: PMID 22867887]
3. activity of Naglu [genetic interaction: PMID 22867887]
   is causally upstream of or within determination of adult lifespan [genetic interaction: PMID 22867887]
4. activity of B4galnt1 [genetic interaction: PMID 22867887]
   is causally upstream of or within determination of adult lifespan [genetic interaction: PMID 22867887]
5. activity of Sgsh [genetic interaction: PMID 22867887]
   is causally upstream of or within determination of adult lifespan [genetic interaction: PMID 22867887]
6. activity of Naglu [genetic interaction: PMID 22867887]
   is causally upstream of or within limb development [genetic interaction: PMID 22867887]
7. activity of B4galnt1 [genetic interaction: PMID 22867887]
   is causally upstream of or within limb development [genetic interaction: PMID 22867887]
8. activity of Naglu [genetic interaction: PMID 22867887]
   is causally upstream of or within vacuole organization [genetic interaction: PMID 22867887]
9. activity of B4galnt1 [genetic interaction: PMID 22867887]
   is causally upstream of or within vacuole organization [genetic interaction: PMID 22867887]
10. activity of Naglu [genetic interaction: PMID 22867887]
   is causally upstream of or within motor behavior [genetic interaction: PMID 22867887]
11. activity of B4galnt1 [genetic interaction: PMID 22867887]
   is causally upstream of or within motor behavior [genetic interaction: PMID 22867887]
12. activity of Sgsh [genetic interaction: PMID 22867887]
   is causally upstream of or within motor behavior [genetic interaction: PMID 22867887]
Other statements:
- Naglu
- determination of adult lifespan
- molecular_function
- motor behavior

Gene products: B4galnt1, Naglu, Sgsh